Pathway figure: Model of how PexRD2 and Pi22926 suppress two parallel MAPK signaling pathways triggered by Avr4/Cf4 or AvrPto/Pto
Paper: Phytophthora infestans RXLR Effectors Target Parallel Steps in an Immune Signal Transduction Pathway. Yajuan Ren, et al. Plant Physiol. 2019 Aug;180(4):2227-2239. PMC6670088, F10

Caption: Model of how PexRD2 and Pi22926 suppress two parallel MAPK signaling pathways triggered by Avr4/Cf4 or AvrPto/Pto. The schematic diagram illustrates P. infestans delivering PexRD2 and Pi22926 into the host cell during infection. The cell death following recognition of the C. fulvum effector Avr4 by Cf4 and the P. syringae effector AvrPto mediated by Pto/Prf are dependent on MAP3Kε or MAP3Kβ2 is suppressed by the presence of PexRD2 or Pi22926, respectively. PexRD2 and Pi22926 specifically interact with MAP3Kε and MAP3Kβ2, respectively. In planta, MAP3Kε and MAP3Kβ2 confer enhanced resistance against P. infestans likely due to recognition of an unidentified pathogen-associated molecular pattern by a PRR or recognition of an effector/avirulence protein (AVR) by an R protein, as proposed by .
